# Butanoate metabolism

Organism: Saccharomyces cerevisiae S288C
Source: YMDB

## Reactions of these enzymes among the pathway's metabolites
1. Acetyl-CoA <=> Coenzyme A + acetoacetyl-CoA; enzyme: Acetyl-CoA acetyltransferase (ERG10)
2. Acetyl-CoA + acetoacetyl-CoA + water => 3-Hydroxy-3-methylglutaryl-CoA + Coenzyme A; enzyme: Hydroxymethylglutaryl-CoA synthase (ERG13)
3. 3-Hydroxy-3-methylglutaryl-CoA + hydron + Coenzyme A <=> Acetyl-CoA + water + acetoacetyl-CoA; enzyme: Hydroxymethylglutaryl-CoA synthase (ERG13)
4. Oxoglutaric acid + gamma-Aminobutyric acid => L-Glutamic acid + Succinic acid semialdehyde; enzyme: 4-aminobutyrate aminotransferase (UGA1)
5. L-Glutamic acid + hydron => Carbon dioxide + gamma-Aminobutyric acid; enzyme: Glutamate decarboxylase (GAD1)

## Proteins
Acetyl-CoA acetyltransferase (ERG10, YPL028W, P41338); Hydroxymethylglutaryl-CoA synthase (ERG13, YML126C, P54839); Probable diacetyl reductase [(R)-acetoin forming] 2 (BDH2, YAL061W, P39713); Diacetyl reductase [(R)-acetoin forming] (BDH1, YAL060W, P39714); 4-aminobutyrate aminotransferase (UGA1, YGR019W, P17649); Pyruvate dehydrogenase E1 component subunit alpha, mitochondrial (PDA1, YER178W, P16387); Pyruvate dehydrogenase E1 component subunit beta, mitochondrial (PDB1, YBR221C, P32473); Acetolactate synthase catalytic subunit, mitochondrial (ILV2, YMR108W, P07342); Succinate-semialdehyde dehydrogenase [NADP+] (UGA2, YBR006W, P38067); Glutamate decarboxylase (GAD1, YMR250W, Q04792)

## Metabolites
Fumaric acid; Oxoglutaric acid; Pyruvic acid; Succinic acid semialdehyde; L-Glutamic acid; Acetyl-CoA; gamma-Aminobutyric acid; Succinic acid; Diacetyl; Thiamine pyrophosphate; 2-Acetolactate; (R)-Acetoin; (R,R)-butane-2,3-diol; acetoacetyl-CoA; 3-Hydroxy-3-methylglutaryl-CoA; (S)-3-hydroxy-3-methylglutaryl-CoA; succinate semialdehyde; fumarate(2-); pyruvate; 1-Butanol; butanoic acid